One subsystem of OptFlux repository model AraGEM, a genome-scale metabolic model of Arabidopsis thaliana: 18 reactions and 33 genes.

1. acetyl-CoA C-acyltransferase, putative / 3-ketoacyl-CoA thiolase, putative, EC 2.3.1.9
   2 Acetyl-CoA <=> CoA_m + Acetoacetyl-CoA  (mitochondrion)
   Genes: ACAT2 [AT5G48230]

2. acetyl-CoA C-acyltransferase, putative / 3-ketoacyl-CoA thiolase, putative, EC 2.3.1.9
   2 Acetyl-CoA <=> CoA + Acetoacetyl-CoA  (plastid)
   Genes: ACAT2 [AT5G48230]

3. acetyl-CoA C-acyltransferase, putative / 3-ketoacyl-CoA thiolase, putative, EC 2.3.1.9
   2 Acetyl-CoA <=> CoA_x + Acetoacetyl-CoA  (peroxisome)
   Genes: ACAT2 [AT5G48230]

4. glutamate decarboxylase 2 (GAD 2), EC 4.1.1.15, 4.1.1.19
   L-Glutamate_c => 4-Aminobutanoate + CO2_c  (cytosol)
   Genes: GAD3 [AT2G02000] or ADC1 [AT2G16500] or GAD5 [AT3G17760] or ADC2 [AT4G34710] or GAD [AT5G17330]

5. hydroxymethylglutaryl-CoA lyase, putative / 3-hydroxy-3-methylglutarate-CoA lyase, putative / HMG-CoA lyase, putative, EC 4.1.3.4
   (S)-3-Hydroxy-3-methylglutaryl-CoA <=> Acetyl-CoA + Acetoacetate  (cytosol)
   Genes: AT2G26800

6. acetyl-CoA C-acyltransferase, putative / 3-ketoacyl-CoA thiolase, putative, EC 2.3.1.16, 2.3.1.9
   2 Acetyl-CoA <=> CoA_c + Acetoacetyl-CoA  (cytosol)
   Genes: PKT4 [AT1G04710] or PKT3 [AT2G33150] or ACAT2 [AT5G48230] or KAT5 [AT5G48880]

7. 3-hydroxybutyryl-CoA dehydrogenase, putative, EC 1.1.1.157
   (S)-3-Hydroxybutanoyl-CoA + NADP+ <=> Acetoacetyl-CoA + NADPH + H+_c  (cytosol)
   Genes: AT3G15290

8. hydroxymethylglutaryl-CoA synthase / HMG-CoA synthase / 3-hydroxy-3-methylglutaryl coenzyme A synthase, EC 2.3.3.10
   (S)-3-Hydroxy-3-methylglutaryl-CoA + CoA_c <=> Acetyl-CoA + H2O_c + Acetoacetyl-CoA  (cytosol)
   Genes: HMGS [AT4G11820]

9. succinate-semialdehyde dehydrogenase (SSADH1), EC 1.2.1.24
   Succinate semialdehyde + NAD+ + H2O_c <=> Succinate_c + NADH + H+_c  (cytosol)

10. D-lactate dehydrogenase (D-LCR) (DLD) family, EC 1.1.1.4
   (R)-Acetoin + NADH + H+_c => (R,R)-Butane-2,3-diol + NAD+  (cytosol)
   Genes: AT5G06580

11. aldehyde dehydrogenase, mitochondrial (ALDH3), EC 1.2.1.3
   3-Butyn-1-al + NAD+ + H2O_c => 3-Butynoate + NADH  (cytosol)
   Genes: ALDH2B7 [AT1G23800] or ALDH7B4 [AT1G54100] or ALDH2B4 [AT3G48000] or ALDH3I1 [AT4G34240]

12. enoyl-CoA hydratase/isomerase family protein, EC 4.2.1.17
   Crotonoyl-CoA + H2O_x <=> (S)-3-Hydroxybutanoyl-CoA  (peroxisome)
   Genes: MFP2 [AT3G06860] or ECHIA [AT4G16210] or AT4G16800 or AIM1 [AT4G29010]

13. poly(R)-hydroxyalkanoic acid synthase, class I;Acyltransferases, EC 2.3.1.-
   (R)-3-Hydroxybutanoyl-CoA => Poly-beta-hydroxybutyrate + CoA_c  (cytosol)
   Genes: CTF7 [AT4G31400]

14. poly(R)-hydroxyalkanoic acid synthase, class I;Acyltransferases, EC 2.3.1.-
   (R)-3-Hydroxybutanoyl-CoA => Poly-beta-hydroxybutyrate + CoA_m  (mitochondrion)
   Genes: CTF7 [AT4G31400]

15. poly(R)-hydroxyalkanoic acid synthase, class I;Acyltransferases, EC 2.3.1.-
   (R)-3-Hydroxybutanoyl-CoA => Poly-beta-hydroxybutyrate + CoA  (plastid)
   Genes: CTF7 [AT4G31400]

16. poly(R)-hydroxyalkanoic acid synthase, class I;Acyltransferases, EC 2.3.1.-
   (R)-3-Hydroxybutanoyl-CoA => Poly-beta-hydroxybutyrate + CoA_x  (peroxisome)
   Genes: CTF7 [AT4G31400]

17. pyruvate dehydrogenase E1 component alpha subunit, chloroplast, EC 1.2.4.1, 2.2.1.6, 4.1.1.1
   Thiamin diphosphate_c + Pyruvate_c => 2-(alpha-Hydroxyethyl)thiamine diphosphate + CO2_c  (cytosol)
   Genes: PDH-E1 ALPHA [AT1G01090] or IAR4 [AT1G24180] or PDH-E1 BETA [AT1G30120] or E1 ALPHA [AT1G59900] or AT2G34590 or CSR1 [AT3G48560] or AT4G33070 or AT5G01320 or PDC3 [AT5G01330] or MAB1 [AT5G50850] or PDC2 [AT5G54960]

18. acetolactate synthase, chloroplast / acetohydroxy-acid synthase (ALS), EC 2.2.1.6
   2-(alpha-Hydroxyethyl)thiamine diphosphate + Pyruvate_c => 2-Acetolactate + Thiamin diphosphate_c  (cytosol)
   Genes: CSR1 [AT3G48560]

Subsystem: Butanoate metabolism